aluminum fluoride
Caenorhabditis elegans, Comparative Toxicogenomics Database, MeSH C032311

Interactions in context:
- aluminum fluoride promotes the reaction [GRK-2 protein binds to AMX-2 protein] (PMID 28213524)
